# (Gal)2 (GalNAc)1 (Glc)1 (Cer)1
KEGG glycan G06660

## Properties
  Mass: 689.6 (Cer)
  Composition: (Gal)2 (GalNAc)1 (Glc)1 (Cer)1

## Cross-references
  CCSD
  GlyTouCan: G02402HF
  JCGGDB: JCGG-STR029666
